Curated chemical-gene interactions, Comparative Toxicogenomics Database
Organism: organism not stated

The compound results in decreased activity of protein:
- ADAM17 (PMID 19875451)

Compound: apratastat (MeSH C484302)
